syntaxin VAM3
KEGG ortholog K21155
Symbol: VAM3

Pathways
* SNARE interactions in vesicular transport (map04130)
* Autophagy - yeast (map04138)

Functional classification
* KEGG Orthology (KO) > Brite Hierarchies > Protein families: genetic information processing > Membrane trafficking
* Membrane trafficking > SNARE > Syntaxin (Qa) > Stx-Endo

Genes in model organisms
* Saccharomyces cerevisiae (budding yeast): VAM3

References
* Wada Y et al. Vam3p, a new member of syntaxin related protein, is required for vacuolar assembly in the yeast Saccharomyces cerevisiae. J Cell Sci 110 ( Pt 11):1299-306 (1997) PMID:9202390
